Tricarboxylic acid cycle in Rhodococcus jostii (strain RHA1)

Class: Carbohydrate metabolism

Sub-pathway: oxaloacetate from (S)-malate (quinone route)
Step 1 of 1: Probable malate:quinone oxidoreductase, gene mqo (RHA1_ro06612), UniProt Q0S251, EC 1.1.5.4
  (S)-malate + a quinone = a quinol + oxaloacetate [RHEA:46012]
  Cofactors: FAD
  Evidence for the pathway: by sequence model

Sub-pathway: succinate from succinyl-CoA (ligase route)
Step 1 of 1: Succinate--CoA ligase [ADP-forming] subunit beta, gene sucC (RHA1_ro05573), UniProt Q0S533, EC 6.2.1.5
  succinyl-CoA + ADP + phosphate => succinate + ATP + CoA [RHEA:17661]
  succinyl-CoA + GDP + phosphate => GTP + succinate + CoA [RHEA:22120]
  Cofactors: Mg(2+)
  Evidence for the pathway: by sequence model
